Organism: Campylobacter hominis (strain ATCC BAA-381 / DSM 21671 / CCUG 45161 / LMG 19568 / NCTC 13146 / CH001A)

Sub-pathway: D-glyceraldehyde 3-phosphate from glycerone phosphate
Step 1 of 1: Triosephosphate isomerase, gene tpiA (CHAB381_0779), UniProt A7I1G2, EC 5.3.1.1
  D-glyceraldehyde 3-phosphate = dihydroxyacetone phosphate [RHEA:18585]
  Location: Cytoplasm
  Evidence for the pathway: by sequence model

Sub-pathway: pyruvate from D-glyceraldehyde 3-phosphate
Step 2 of 5: Phosphoglycerate kinase, gene pgk (CHAB381_0778), UniProt A7I1G1, EC 2.7.2.3
  (2R)-3-phosphoglycerate + ATP = (2R)-3-phospho-glyceroyl phosphate + ADP [RHEA:14801]
  Location: Cytoplasm
  Evidence for the pathway: by sequence model
Step 4 of 5: Enolase, gene eno (CHAB381_1786), UniProt A7I455, EC 4.2.1.11
  (2R)-2-phosphoglycerate = phosphoenolpyruvate + H2O [RHEA:10164]
  Cofactors: Mg(2+)
  Location: Cytoplasm. Secreted. Cell surface
  Function: Catalyzes the reversible conversion of 2-phosphoglycerate (2-PG) into phosphoenolpyruvate (PEP). It is essential for the degradation of carbohydrates via glycolysis.
  Evidence for the pathway: by sequence model

Pathway: glycolysis (carbohydrate degradation) in Campylobacter hominis (strain ATCC BAA-381 / DSM 21671 / CCUG 45161 / LMG 19568 / NCTC 13146 / CH001A).
